MNXR171630: reaction in the MetaNetX namespace

Reaction: 2-oxo-3-sulfanylpropanoate (MNXM1214) + NH4(+) (MNXM729302) + H2O2 (MNXM732620) = O2 (MNXM735438) + L-cysteine (MNXM738068) + H2O (WATER)
Mass and charge balanced.
Compounds:
- 2-oxo-3-sulfanylpropanoate (MNXM1214; chebi:57678), C3H3O3S, charge -1, SMILES O=C([O-])C(=O)CS
- NH4(+) (MNXM729302; chebi:28938), H4N, charge 1, SMILES [H][N+]([H])([H])[H]
- H2O2 (MNXM732620; chebi:16240), H2O2, charge 0, SMILES [H]OO[H]
- O2 (MNXM735438; chebi:15379), O2, charge 0, SMILES O=O
- L-cysteine (MNXM738068; chebi:35235), C3H7NO2S, charge 0, SMILES [NH3+][C@@H](CS)C(=O)[O-]
- H2O (WATER; mnx:WATER), H2O, charge 0, SMILES [H]O[H]

The same reaction in each source database:
- Rhea 61256: L-cysteine + O2 + H2O = 2-oxo-3-sulfanylpropanoate + H2O2 + NH4(+)
